1-18:1-2-16:0-phosphatidylglycerol (cpd24368) in ModelSEED biochemistry

formula C40H76O10P, charge -1, mass 748.0; SMILES CCCCCCCC/C=C\CCCCCCCC(=O)OC[C@H](COP(=O)([O-])OC[C@@H](O)CO)OC(=O)CCCCCCCCCCCCCCC; InChIKey GTCKEWVHTGGUSN-HGWHEPCSSA-M

Synonyms: (2S)-2,3-dihydroxypropyl (2R)-2-(hexadecanoyloxy)-3-[(9Z)-octadec-9-enoyloxy]propyl phosphate; 1-(9Z-octadecenoyl)-2-hexadecanoyl-sn-glycero-3-phospho-(1'-sn-glycerol); 1-oleoyl-2-palmitoyl-phosphatidylglycerol; 1-oleoyl-2-palmitoyl-sn-glycero-3-phospho-(1'-sn-glycerol)(1-); 18:1-16:0-PG; PG(18:1(9Z)/16:0); phosphatidylglycerol (1-18:1-2-16:0)

MetaCyc CPD-2183; ChEBI 72832

Formed in:
- H2O [inside] + ATP [inside] + 1-18:1-2-16:0-phosphatidylglycerol [inside] => ADP [inside] + Phosphate [inside] + H+ [inside] + 1-18:1-2-16:0-phosphatidylglycerol [outside] (rxn18209, EC 3.6.3.1)
- H2O + phosphatidylglycerophosphate (1-18:1(9Z), 2-16:1) => Phosphate + 1-18:1-2-16:0-phosphatidylglycerol (rxn20527, EC 3.1.3.27)
- Palmitoyl-CoA + 1-(9Z-octadecenoyl)-sn-glycero-3-phospho-(1'-sn-glycerol) <=> CoA + 1-18:1-2-16:0-phosphatidylglycerol (rxn50432)
Consumed in:
- 1-18:1-2-16:0-phosphatidylglycerol <=> 2 H+ + 1-(9Z-octadecenoyl)-2-(3E-hexadecenoyl)-sn-glycero-3-phospho-(1'-sn-glycerol) (rxn23722, EC 1.14.99.-)
- 1-18:1-2-16:0-phosphatidylglycerol <=> 2 H+ + 1-(9Z,12Z-octadecadienoyl)-2-hexadecanoyl-sn-glycero-3-phospho-(1'-sn-glycerol) (rxn24801, EC 1.14.99.-)
- O2 + 2 H+ + 1-18:1-2-16:0-phosphatidylglycerol + 2 Reduced-ferredoxins <=> 2 H2O + 1-(9Z-octadecenoyl)-2-(3E-hexadecenoyl)-sn-glycero-3-phospho-(1'-sn-glycerol) + 2 Oxidized-ferredoxins (rxn42464, EC 1.14.19.43)
- O2 + 2 H+ + 1-18:1-2-16:0-phosphatidylglycerol + 2 Reduced-ferredoxins <=> 2 H2O + 1-(9Z,12Z-octadecadienoyl)-2-hexadecanoyl-sn-glycero-3-phospho-(1'-sn-glycerol) + 2 Oxidized-ferredoxins (rxn44865)